Tkfc (MGI:MGI:2385084)
Organism: Mus musculus
Type: Gene Ontology causal activity model

Annotated activities:
- Tkfc acts causally upstream of or within fructose catabolic process [PMID 15652177]
- Tkfc acts causally upstream of or within glycolytic process [PMID 15652177]
- Tkfc has protein binding; input Rabl2; occurs in testis [PMID 23055941]
- Tkfc has triokinase activity; occurs in liver [PMID 15652177]